beta-amyrin 16beta-monooxygenase
Rhea reaction RHEA:55440

Enzyme classification: EC 1.14.14.63, beta-amyrin 16beta-monooxygenase
Equation: beta-amyrin + reduced [NADPH--hemoprotein reductase] + O2 = maniladiol + oxidized [NADPH--hemoprotein reductase] + H2O + H(+)
Left side:
- beta-amyrin [β-amyrin]: CHEBI:10352; formula C30H50O, charge 0; SMILES CC1(C)CC[C@]2(C)CC[C@]3(C)C(=CC[C@@H]4[C@@]5(C)CC[C@H](O)C(C)(C)[C@@H]5CC[C@]43C)[C@@H]2C1
- reduced [NADPH--hemoprotein reductase]: GENERIC:11964; reactive part FMNH2 (CHEBI:57618)
- O2 [dioxygen]: CHEBI:15379; formula O2, charge 0; SMILES O=O
Right side:
- maniladiol: CHEBI:138945; formula C30H50O2, charge 0; SMILES CC1(C)CC[C@]2(C)[C@@H](O)C[C@]3(C)C(=CC[C@@H]4[C@@]5(C)CC[C@H](O)C(C)(C)[C@@H]5CC[C@]43C)[C@@H]2C1
- oxidized [NADPH--hemoprotein reductase]: GENERIC:11965; reactive part FMN (CHEBI:58210)
- H2O [water]: CHEBI:15377; formula H2O, charge 0; SMILES O
- H(+) [hydron]: CHEBI:15378; formula H, charge 1; SMILES [H+]
Reaction SMILES (left to right): [H][C@]12CC=C3[C@]4([H])CC(C)(C)CC[C@]4(C)CC[C@@]3(C)[C@]1(C)CC[C@@]1([H])C(C)(C)[C@@H](O)CC[C@]21C.CC1=C(C)C=C2C(=C1)NC1=C(NC(=O)NC1=O)N2C[C@H](O)[C@H](O)[C@H](O)COP(=O)([O-])[O-].O=O>>[H][C@]12CC=C3[C@]4([H])CC(C)(C)CC[C@]4(C)[C@@H](O)C[C@@]3(C)[C@]1(C)CC[C@@]1([H])C(C)(C)[C@@H](O)CC[C@]21C.CC1=C(C)C=C2C(=C1)/N=C1/C(=O)[N-]C(=O)N=C1N2C[C@H](O)[C@H](O)[C@H](O)COP(=O)([O-])[O-].[H]O[H].[H+]
Status: approved, chemically balanced.
Gene Ontology function: GO:0102601 beta-amyrin 16beta-monooxygenase activity
Cross-references: MetaCyc RXN-15385; KEGG R11975

Enzymes curated in Swiss-Prot (1 proteins, 1 organisms):
- Platycodon grandiflorus (Balloon flower) (Campanula grandiflora): CYP716A141, Beta-amyrin 16-beta-monooxygenase (A0A1I9Q5Z0; physiological direction left-to-right; experimental; PMID:28371833)

Literature: PMID:28371833
